Compound: 3-Amino-4,7-dihydroxy-8-methylcoumarin
KEGG compound C12466

Properties:
Formula: C10H9NO4
Exact mass: 207.0532
Mol weight: 207.1828

Cross-references:
PubChem: 582856
ChEBI: 74154
3DMET: B04525
NIKKAJI: J2.783.679H
